Glycine, serine and threonine metabolism in Thermotoga sp. RQ7
Subsystem of Gautam2020-Metabolic network of Thermotoga sp. Strain RQ7 (BioModels BIOMD0000001092), a genome-scale metabolic model of Thermotoga sp. RQ7. It holds 15 reactions and 15 genes.
The model assigns no subsystems; reactions are grouped by the KEGG pathway of their KEGG reaction, so a group may be only a fragment of its pathway.

- L-Serine <=> Ammonium + Pyruvate in the cytosol. L-serine deaminase/threonine dehydratase (EC 4.3.1.15, 4.3.1.19, 4.3.1.17), encoded by TRQ7_RS02875.
- Pyruvate + L-Serine <=> L-Alanine + Hydroxypyruvate in the cytosol. Serine-pyruvate aminotransferase (EC 2.6.1.51), encoded by TRQ7_RS05770 or TRQ7_RS07945 or TRQ7_RS08530.
- H + Hydroxypyruvate + NADH; Nicotinamide adenine dinucleotide - reduced <=> (R)-Glycerate + NAD in the cytosol. Hydroxypyruvate reductase (NADH) (EC 1.1.1.26, 1.1.1.29, 1.1.1.81), encoded by TRQ7_RS07315.
- ATP + (R)-Glycerate => 2 Phospho D glycerate + ADP + H in the cytosol. Glycerate kinase (EC 2.7.1.31, 2.7.1.165), encoded by TRQ7_RS07210.
- 2 Phospho D glycerate <=> 3_Phosphoglycerate in the cytosol. 2 Phospho D glycerate 2 3 phosphomutase c (EC 5.4.2.1, 5.4.2.11, 5.4.2.12), encoded by TRQ7_RS06160.
- L-Serine + 5,6,7,8-Tetrahydrofolate <=> Glycine + H2O + 5,10-Methylenetetrahydrofolate in the cytosol. Glycine hydroxymethyltransferase, reversible (EC 2.1.2.1), encoded by TRQ7_RS01050.
- L-Threonine <=> Acetaldehyde + Glycine in the cytosol. Threonine aldolase (EC 4.1.2.5, 4.1.2.48), encoded by TRQ7_RS06045.
- L-Aspartate + ATP <=> 4-Phospho-L-aspartate + ADP in the cytosol. Aspartate kinase (EC 2.7.2.4), encoded by TRQ7_RS05410.
- L-Aspartate 4-semialdehyde + NADP + Phosphate <=> 4-Phospho-L-aspartate + H + NADPH in the cytosol. Aspartate-semialdehyde dehydrogenase (EC 1.2.1.11), encoded by TRQ7_RS06195.
- L-Homoserine + NADP <=> L-Aspartate 4-semialdehyde + H + NADPH in the cytosol. Homoserine dehydrogenase (NADPH) (EC 1.1.1.3), encoded by TRQ7_RS02040.
- 2_Oxoglutarate + H + L-2,4-Diaminobutanoate <=> L-Aspartate 4-semialdehyde + L-Glutamate in the cytosol. DABA aminotransferase (EC 2.6.1.76), no gene assigned.
- ATP + L-Homoserine => ADP + H + O-Phospho-L-homoserine in the cytosol. Homoserine kinase (EC 2.7.1.39), encoded by TRQ7_RS02045.
- H2O + O-Phospho-L-homoserine => Phosphate + L-Threonine in the cytosol. Threonine synthase (EC 4.2.3.1), encoded by TRQ7_RS02045.
- C'-(3-Indolyl)-glycerol 3-phosphate + L-Serine <=> Glyceraldehyde3_phosphate + H2O + L-Tryptophan in the cytosol. Tryptophan synthase (indoleglycerol phosphate) (EC 4.2.1.20), encoded by TRQ7_RS04220 and TRQ7_RS04225.
- L-2,4-Diaminobutanoate + 2 H <=> 1, 3-Diaminopropane + CO2 in the cytosol. DAB carboxylase, no gene assigned.